gja5b (ZFIN:ZDB-GENE-050616-11)
Organism: Danio rerio
Type: Gene Ontology causal activity model

Annotated activities:
- gja5b has gap junction hemi-channel activity [mutant phenotype: PMID 16845369]
- gja5b acts causally upstream of or within adult behavior [mutant phenotype: PMID 28007536]
- gja5b acts causally upstream of or within melanocyte differentiation [mutant phenotype: PMID 24173565]
- gja5b acts causally upstream of or within pigmentation [mutant phenotype: PMID 28835471]
- gja5b acts causally upstream of or within melanocyte migration [mutant phenotype: PMID 24173565]
- gja5b has protein binding; input tjp1a [physical interaction: PMID 25915619]